Curated chemical-gene interactions, Comparative Toxicogenomics Database
Organism: Rattus norvegicus

The compound results in increased activity of protein:
- Casp1, Casp3, Casp8 (PMID 17561093)

The compound results in decreased localization of protein:
- Nfkb1, Rela (PMID 17259377)

The compound results in decreased expression of protein:
- Jun (PMID 17561093)

The compound results in increased expression of mRNA:
- Slc26a5 (PMID 19173110)

The compound results in increased expression of protein:
- Slc26a5 (PMID 19173110)

Interactions in context:
- the compound inhibits the reaction [Paraquat results in decreased activity of CASP1 protein] (PMID 17561093)
- the compound inhibits the reaction [Paraquat results in increased activity of CASP3 protein] (PMID 17561093)
- the compound inhibits the reaction [Paraquat results in increased activity of CASP8 protein] (PMID 17561093)
- the compound inhibits the reaction [Paraquat results in increased expression of JUN protein] (PMID 17561093)
- the compound inhibits the reaction [Lipopolysaccharides results in increased phosphorylation of and results in increased activity of MAPK1 protein] (PMID 10357911)
- the compound inhibits the reaction [Lipopolysaccharides results in increased phosphorylation of and results in increased activity of MAPK3 protein] (PMID 10357911)
- the compound inhibits the reaction [Lipopolysaccharides results in increased expression of and results in increased secretion of TNF protein] (PMID 10357911)
- the compound inhibits the reaction [Paraquat results in increased expression of TP53 protein] (PMID 17561093)

Effects on cell and tissue processes:
- the compound promotes the reaction [1,2-Dimethylhydrazine results in increased apoptotic process], in Colon, Cells (PMID 9484814)
- the compound promotes the reaction [Cocaine results in increased apoptotic process], in PC12 Cells (PMID 19183502)
- the compound promotes the reaction [1,2-Dimethylhydrazine results in increased cell population proliferation], in Colon, Cells (PMID 9484814)
- the compound inhibits the reaction [Sodium Selenite results in increased reactive oxygen species metabolic process], in Liver (PMID 24140496)
- the compound inhibits the reaction [Sodium Selenite results in increased reactive oxygen species metabolic process], in Hepatocytes, Cell Line (PMID 24140496)

Compound: Sodium Salicylate (MeSH D012980)
